Hypogonadotropic hypogonadism
Organism: Homo sapiens
Source: DisGeNet, disease

Members (15):
- CGB8, CYP17A1, CYP19A1, FSHB, GNRH1, GNRHR, LEP, LEPR, LHB, NR0B1, POLD1, PRL, SLC29A3, TAC3, TACR3